Regulon: nusA regulon
Species: Bacillus subtilis subsp. subtilis str. 168
Database: Abasy Atlas
Regulator gene: BSU16600, transcription translation coupling factor involved in Rho-dependent transcription termination

Repressed targets (7):
- rimP (BSU16590), ribosome maturation factor: weak evidence
- rbfA (BSU16650), ribosome-binding factor A: weak evidence
- infB (BSU16630), translation initiation factor IF-2: weak evidence
- nusA (BSU16600), transcription termination/antitermination protein NusA: weak evidence
- ylxR (BSU16610), hypothetical protein: weak evidence
- ylxP (BSU16640), hypothetical protein: weak evidence
- rplGA (BSU16620), K-turn RNA binding protein: weak evidence
